Cytoprotective mechanisms of CAPE, CDDO-Im, curcumin and resveratrol
Cytoprotective Effects of Natural Compounds against Oxidative Stress. Jay Mehta, et al. Antioxidants (Basel). 2018 Oct;7(10):147. PMC6210295, F3

Overview of the cytoprotective mechanisms of CAPE, CDDO-Im, curcumin and resveratrol. All the four compounds inhibit NFκB [,,,] and trigger Nrf2 nuclear translocation to activate HO-1 expression. Induction of HO-1 by curcumin and CDDO-Im is mediated in part through the activation of MAPK signaling which in turn translocates Nrf2 []. The cytoprotective mechanism of resveratrol and CAPE include Nrf2-medaited HO-1 induction coupled with the activation of ERK signaling pathway [,]. CAPE: caffeic acid phenethyl ester; CDDO-Im: 1-[2-cyano-3,12-dioxooleana-1,9(11)-dien-28-oyl] imidazole; ERK: extracellular signal-regulated kinase; GPx: glutathione peroxidase; HO-1: heme oxygenase-1; MAPK: mitogen-activated protein kinase; NF-κB: nuclear factor - kappa B; Nrf2: nuclear erythroid 2 - related factor; PI3K/Akt: phosphatidylinositol 3-kinase/ protein kinase B; SOD: superoxide dismutase.

Text mining of the figure suggests these Mus musculus genes: pk, pl, Apk
